Pathway figure: Novel therapies targeting hypoxia mechanism to treat pancreatic cancer
Paper: Novel therapies targeting hypoxia mechanism to treat pancreatic cancer. Wenhao Luo, et al. Chin J Cancer Res. 2021 Apr 30;33(2):216-231. PMC8181875, F2
Text mining of the figure suggests these Homo sapiens genes: KRAS, STAT3, CA9, RAD51, RER1, PC
Text mining of the figure suggests these Mus musculus genes: Kras, Stat3, Hif1a, Rad51, Rer1, pc

Caption: Mechanisms of novel strategies targeting IL-37, RER1 and RAD51 under hypoxic environment. 1) HIF-1α directly binds to HREs which as a result reduced IL-37 transcription in PC. Moreover, IL-37 can suppress HIF-1α expression through STAT3 inhibition; 2) RER1 induces the development of PC via enhancing EMT and CSC pathway. RER1 can induce PC cells to convert to CSCs. Moreover, HIF-1α can increase RER1 expression, and hypoxia-induced PC cell progression may be activated by RER1 with the help of HIF-1α; 3) RAD51 positively regulated cell proliferation, decreased intracellular ROS production and increased the HIF-1α protein level. KRAS/MEK/ERK activation increased RAD51 expression; 4) PC modulate the CA9 to regulate pH. CA9 is a down-stream of mutant KRAS. Intra-tumoral hypoxia leads to HIF-1α-mediated metabolic regulation by PC and the production of acidic metabolites. Glycolysis can create an acidic microenvironment via lactate accumulation, resulting in extracellular matrix destruction that favors metastasis. IL, interleukin; RER1, retention in endoplasmic reticulum 1; RAD51, recombination protein A D51; HIF, hypoxia-inducible factor; HRE, hypoxia-response element; PC, pancreatic cancer; CSC, cancer stem cell; ROS, reactive oxygen species; CA 9, carbonic anhydrase 9.
